One subsystem of iETEC_1333, a genome-scale metabolic model of Escherichia coli ETEC H10407: 4 reactions and 1 gene.

1. S-methylmethionine permease (periplasm)
   H+ [periplasm] + S-Methyl-L-methionine [periplasm] -> H+ [cytosol] + S-Methyl-L-methionine [cytosol]
   MetaNetX MNXR101658

2. 5-Dehydro-D-gluconate transport via proton symport, reversible (periplasm)
   5-Dehydro-D-gluconate [periplasm] + H+ [periplasm] <-> 5-Dehydro-D-gluconate [cytosol] + H+ [cytosol]
   Rhea 28820, 28822; MetaNetX MNXR95066

3. L-idonate transport via proton symport, reversible (periplasm), EC 3.6.3
   H+ [periplasm] + L-Idonate [periplasm] <-> H+ [cytosol] + L-Idonate [cytosol]
   Rhea 29572, 29573; MetaNetX MNXR100803

4. Indole transport via proton symport, irreversible (periplasm)
   H+ [cytosol] + Indole [cytosol] -> H+ [periplasm] + Indole [periplasm]
   Genes: ETEC_0515
   Rhea 29228, 29227; MetaNetX MNXR100835

Subsystem: Transport; Inner Membrane